Protein: GRB14 (growth factor receptor bound protein 14)
Organism: Homo sapiens
Source: PhosphoSitePlus regulatory sites
Protein type: Adaptor/scaffold
UniProt: Q14449

Modified sites with a known effect (4):
- S358 phosphorylation: MHPYQGRsGCSSQSI | function: molecular association, regulation; phosphorylation | protein binding: INSR (disrupted) | PMID 24535599; 28130417
- S362 phosphorylation: QGRSGCSsQSISPMR | function: molecular association, regulation; phosphorylation | protein binding: INSR (disrupted) | PMID 24535599; 28130417
- S366 phosphorylation: GCSSQSIsPMRSISE | function: molecular association, regulation; phosphorylation | protein binding: INSR (disrupted) | PMID 24535599; 28130417
- S372 phosphorylation: ISPMRSIsENSLVAM | domain BPS | function: molecular association, regulation | process: cell cycle regulation; cell growth, altered | protein binding: INSR (induced) | note: modulates the Grb14 inhibitory effect on insulin signaling | PMID 19359342
